3',5'-cyclic UMP + H2O = UMP + H(+)
Rhea reaction RHEA:70575

Left side:
- 3',5'-cyclic UMP [3',5'-cyclic UMP(1−)]: CHEBI:184387; formula C9H10N2O8P, charge -1; SMILES O=c1ccn([C@@H]2O[C@@H]3COP(=O)([O-])O[C@H]3[C@H]2O)c(=O)[nH]1
- H2O [water]: CHEBI:15377; formula H2O, charge 0; SMILES O
Right side:
- UMP [uridine 5'-monophosphate(2−)]: CHEBI:57865; formula C9H11N2O9P, charge -2; SMILES O=c1ccn([C@@H]2O[C@H](COP(=O)([O-])[O-])[C@@H](O)[C@H]2O)c(=O)[nH]1
- H(+) [hydron]: CHEBI:15378; formula H, charge 1; SMILES [H+]
Reaction SMILES (left to right): O=C1C=CN([C@@H]2O[C@@H]3COP(=O)([O-])O[C@H]3[C@H]2O)C(=O)N1.[H]O[H]>>O=C1C=CN([C@@H]2O[C@H](COP(=O)([O-])[O-])[C@@H](O)[C@H]2O)C(=O)N1.[H+]
Status: approved, chemically balanced.
Gene Ontology function: GO:0004114 3',5'-cyclic-nucleotide phosphodiesterase activity
Specific form of: a nucleoside 3',5'-cyclic phosphate + H2O = a nucleoside 5'-phosphate + H(+) (RHEA:14653)

Enzymes curated in Swiss-Prot (13 proteins, 13 organisms):
- Bacillus phage 010DV004: 152, Anti-Pycsar protein Apyc1 (A0A8G1LR08; physiological direction left-to-right; experimental; PMID:35395152)
- Bacillus phage BSP38: BSP38_126, Anti-Pycsar protein Apyc1 (A0A345MJY6; physiological direction left-to-right; experimental; PMID:35395152)
- Bacillus phage SBSphiJ: 147, Anti-Pycsar protein Apyc1 (P0DTL0; physiological direction left-to-right; experimental; PMID:35395152)
- Bacillus phage vB_BsuM-Goe3: Goe3_c11900, Anti-Pycsar protein Apyc1 (A0A217ER65; physiological direction left-to-right; experimental; PMID:35395152)
- Bacillus phage vB_BveM-Goe7: Goe7_c01210, Anti-Pycsar protein Apyc1 (A0A516KNH9; physiological direction left-to-right; experimental; PMID:35395152)
- Homo sapiens (Human): PDE3A, cGMP-inhibited 3',5'-cyclic phosphodiesterase 3A (Q14432; physiological direction left-to-right; experimental; PMID:27975297)
- Paenibacillus harenae: Anti-Pycsar protein Apyc1 (P0DTL2; physiological direction left-to-right; experimental; PMID:35395152)
- Paenibacillus lemnae: HII30_02725, Anti-Pycsar protein Apyc1 (A0A848M4Z0; physiological direction left-to-right; experimental; PMID:35395152)
- Paenibacillus sp. (strain J14): Anti-Pycsar protein Apyc1 (P0DTL1; physiological direction left-to-right; experimental; PMID:35395152)
- Paenibacillus xerothermodurans: CBW46_002070, Anti-Pycsar protein Apyc1 (A0A2W1NDJ7; physiological direction left-to-right; experimental; PMID:35395152)
- Saccharibacillus brassicae: FFV09_02155, Anti-Pycsar protein Apyc1 (A0A4Y6UQ63; physiological direction left-to-right; experimental; PMID:35395152)
- Mus musculus (Mouse): Pde3a, cGMP-inhibited 3',5'-cyclic phosphodiesterase 3A (Q9Z0X4; physiological direction left-to-right; by similarity)
- Rattus norvegicus (Rat): Pde3a, cGMP-inhibited 3',5'-cyclic phosphodiesterase 3A (Q62865; physiological direction left-to-right; by similarity)

Literature: PMID:35395152, PMID:27975297
